MNXR164825: reaction in the MetaNetX namespace

Reaction: elemol (MNXM746377) = (2Z,6E)-hedycaryol (MNXM818627)
Mass and charge balanced.
Compounds:
- elemol (MNXM746377; chebi:141221), C15H26O, charge 0, SMILES C=C[C@]1(C)CC[C@@H](C(C)(C)O)C[C@H]1C(=C)C
- (2Z,6E)-hedycaryol (MNXM818627; metacycM:CPD-20327), C15H26O, charge 0, SMILES C/C1=C/C[C@@H](C(C)(C)O)CC/C(C)=C/CC1

The same reaction in each source database:
- MetaCyc RXN-20458: (2Z,6E)-hedycaryol => elemol
